AN1-type zinc finger protein 3
KEGG ortholog K24686
Symbol: ZFAND3

Functional classification:
* KEGG Orthology (KO) > Brite Hierarchies > Protein families: signaling and cellular processes > Domain-containing proteins not elsewhere classified
* Domain-containing proteins not elsewhere classified > Zinc finger domain-containing proteins > AN1-type zinc finger domain-containing proteins

Genes in model organisms:
* Homo sapiens (human): ZFAND3
* Mus musculus (house mouse): Zfand3
* Rattus norvegicus (rat): Zfand3
* Danio rerio (zebrafish): zfand3

References:
* de Luis O et al. Tex27, a gene containing a zinc-finger domain, is up-regulated during the haploid stages of spermatogenesis. Exp Cell Res 249:320-6 (1999) PMID:10366431
